PTPRC (Homo sapiens): relations recorded in HumanCyc
The pairs below are inferred automatically from reactions and complexes. Any citations are for those, not for the pair itself.

PTPRC catalyses a step that precedes the step catalysed by SELENOO [PMID 30270044]; TPST1 [PMID 9501187]; TPST2.